Reaction: 3-O-methylgallate:oxygen 3,4-oxidoreductase (decyclizing)
KEGG reaction R09272

## Equation
3-O-Methylgallate + Oxygen <=> 4-Carboxy-2-hydroxy-6-methoxy-6-oxohexa-2,4-dienoate

## Compounds
* Oxygen (C00007, O2)
* 3-O-Methylgallate (C05616, C8H8O5)
* 4-Carboxy-2-hydroxy-6-methoxy-6-oxohexa-2,4-dienoate (C18345, C8H8O7)

## Substrate-product pairs
* 3-O-Methylgallate / 4-Carboxy-2-hydroxy-6-methoxy-6-oxohexa-2,4-dienoate (RC01369)

## Pathways
* Aminobenzoate degradation (map00627)
* Microbial metabolism in diverse environments (map01120)

## Enzymes
* protocatechuate 4,5-dioxygenase (EC 1.13.11.8)
* (EC 1.13.11.-)

## Orthologs
* protocatechuate 4,5-dioxygenase, alpha chain (ligA, K04100)
* protocatechuate 4,5-dioxygenase, beta chain (ligB, K04101)
* 3-O-methylgallate 3,4-dioxygenase (desZ, K15065)

## Comment
* 3-O-methylgallate 3,4-dioxygenase, desZ
